Pathway figure: Core components of the Hippo pathway
Paper: Mutual regulation of the Hippo/Wnt/LPA/TGF-β signaling pathways and their roles in glaucoma (Review). Xin Wang, et al. Int J Mol Med. 2018 Mar;41(3):1201-1212. PMC5819904, F1
Candidate Homo sapiens genes, from OCR of the figure and alias matching: LPA, MST1, RHO, TEAD1, TEAD2, TEAD4, TEAD3

Caption: Core components of the Hippo pathway. Willin is the upstream signaling molecule. Mst1/2, Lats1/2, Sav1 and Mob are the core components of the Hippo pathway. Willin stimulates Mst 1/2, then Mst 1/2 phosphorylates Lats1/2 via interaction with Sav1. Lats1/2 phosphorylates YAP/TAZ via interaction with Mob, leading to cytoplasmic retention and degradation of YAP/TAZ through phosphorylation of YAP Ser384 and binding of YAP Ser127 to 14-3-3 protein. When the kinase cascade is inactivated, phosphorylated YAP/TAZ translocate into the nucleus and generate gene expression via interaction with TEAD. YAP, Yes-associated protein; TAZ, transcriptional co-activator with PDZ-binding motif; Ex, expanded; Mer, Merlin; Sav, Salvador; Hpo, Hippo; Wts, Warts; Yki, Yorkie; Sd, scalloped; S1P, sphingosine-1-phosphate; LPA, lysophosphatidic acid; GPCR, G-protein-coupled receptor; EGF, epidermal growth factor; IGF, insulin-like growth factor; S1PR, sphingosine-1-phosphate receptor; LPAR, Lysophosphatidic acid receptor; Mst1/2, Hpo orthologs; Lats1/2, Wts orthologs; Sav1, Sav orthologs; Mob, Mats orthologs; G1, the gap before DNA replication; S, DNA synthetic phase; TEAD, transcriptional enhancer activator domain.
